ARHGEF6 (Homo sapiens): relations recorded in PhosphoSitePlus

ARHGEF6 has its phosphorylation controlled by PRKACA [PMID 16094384, 19413330, 19690332, 19764811, 20058876, 20166139 and 19 more]; PRKCQ [PMID 15302935, 15659558, 16094384, 16674116, 16964243, 17494752 and 54 more]; PRKG1 [PMID 16094384, 19413330, 19690332, 19764811, 20058876, 20166139 and 19 more].